NLGN4X (Homo sapiens): relations recorded in Comparative Toxicogenomics Database
Pathway Commons computed the links between genes from records about chemicals. Many just mean that two genes share a chemical or a treatment in the cited papers.

NLGN4X is affected by CGP 52608 [PMID 28238834]; Silver [PMID 26551752]; acrylamide [PMID 32763439]; aflatoxin B1 [PMID 27153756]; benzo[a]pyrene [PMID 27901495]; cadmium atom [PMID 24376830]; doxorubicin [PMID 29803840]; ethyl methanesulfonate [PMID 23649840]; formaldehyde [PMID 23649840]; medroxyprogesterone acetate [PMID 20843944]; progesterone [PMID 17404688, 20864642]; temozolomide [PMID 31758290]; titanium dioxide [PMID 34973136]; valproic acid [PMID 23179753, 29154799]; zoledronic acid [PMID 24714768].
NLGN4X is in a complex with RORA.